Module: UDP-GalNAcA biosynthesis, UDP-GlcNAc => UDP-GalNAcA
KEGG module M01036
Type: Pathway module

[Reaction steps]
(1) UDP-N-acetyl-alpha-D-glucosamine => UDP-N-acetyl-2-amino-2-deoxy-D-glucuronate. UDP-N-acetyl-alpha-D-glucosamine + 2 NAD+ + H2O <=> UDP-N-acetyl-2-amino-2-deoxy-D-glucuronate + 2 NADH + 2 H+ (R00421, EC 1.1.1.136); catalysed by UDP-N-acetyl-D-glucosamine/UDP-N-acetyl-D-galactosamine dehydrogenase (wbpO, K02474), UDP-N-acetylglucosamine 6-dehydrogenase (tviB, vipA, K22926).
(2) UDP-N-acetyl-2-amino-2-deoxy-D-glucuronate => UDP-N-acetyl-D-galactosaminuronic acid. UDP-N-acetyl-2-amino-2-deoxy-D-glucuronate <=> UDP-N-acetyl-D-galactosaminuronic acid (R08706, EC 5.1.3.45, 5.1.3.-); catalysed by UDP-N-acetylglucosamine/UDP-N-acetyl-alpha-D-glucosaminouronate 4-epimerase (wbpP, K02473), UDP-N-acetyl-alpha-D-glucosaminouronate 4-epimerase (tviC, vipB, K22925).
(3) From the substrate of step 1: UDP-N-acetyl-alpha-D-glucosamine => UDP-N-acetyl-D-galactosamine. UDP-N-acetyl-alpha-D-glucosamine <=> UDP-N-acetyl-D-galactosamine (R00418, EC 5.1.3.2, 5.1.3.7); catalysed by UDP-N-acetylglucosamine/UDP-N-acetyl-alpha-D-glucosaminouronate 4-epimerase (wbpP, K02473).
(4) UDP-N-acetyl-D-galactosamine => UDP-N-acetyl-D-galactosaminuronic acid. UDP-N-acetyl-D-galactosamine + 2 NAD+ + H2O <=> UDP-N-acetyl-D-galactosaminuronic acid + 2 NADH + 2 H+ (R06894, EC 1.1.1.-); catalysed by UDP-N-acetyl-D-glucosamine/UDP-N-acetyl-D-galactosamine dehydrogenase (wbpO, K02474).

[Required orthologs, block by block]
(1) UDP-N-acetyl-D-glucosamine/UDP-N-acetyl-D-galactosamine dehydrogenase (wbpO, K02474) or UDP-N-acetylglucosamine 6-dehydrogenase (tviB, vipA, K22926)
(2) UDP-N-acetyl-alpha-D-glucosaminouronate 4-epimerase (tviC, vipB, K22925) or UDP-N-acetylglucosamine/UDP-N-acetyl-alpha-D-glucosaminouronate 4-epimerase (wbpP, K02473)

[Logical definition]
(K02474,K22926) (K22925,K02473)

[Pathways]
- O-Antigen nucleotide sugar biosynthesis (map00541)
- Metabolic pathways (map01100)
- Biosynthesis of nucleotide sugars (map01250)
